MNXR100507: tetrahydromethanopterin synthesis reaction 10

Reaction: 7,8-dihydropterin-6-ylmethyl-1-(4-aminophenyl)-1-deoxy-D-ribitol + phosphate = 7,8-dihydropterin-6-ylmethyl-1-(4-aminophenyl)-1-deoxy-D-ribitol 5'-phosphate + H2O
Not balanced or not checked.
Compounds:
- 7,8-dihydropterin-6-ylmethyl-1-(4-aminophenyl)-1-deoxy-D-ribitol (MNXM6963; biggM:dhadr)
- phosphate (MNXM9; chebi:43474), HO4P, charge -2, SMILES [H]OP(=O)([O-])[O-]
- 7,8-dihydropterin-6-ylmethyl-1-(4-aminophenyl)-1-deoxy-D-ribitol 5'-phosphate (MNXM6964; biggM:dhadrp)
- H2O (WATER; mnx:WATER), H2O, charge 0, SMILES [H]O[H]

The same reaction in each source database:
- BiGG H4MPTS10: Phosphate + 7,8-dihydropterin-6-ylmethyl-1-(4-aminophenyl)-1-deoxy-D-ribitol = H2O H2O + 7,8-dihydropterin-6-ylmethyl-1-(4-aminophenyl)-1-deoxy-D-ribitol 5'-phosphate
- ModelSEED rxn10545 (tetrahydromethanopterin synthesis reaction 10; H4MPTS10): H2O + 7,8-dihydropterin-6-ylmethyl-1-(4-aminophenyl)-1-deoxy-D-ribitol 5'-phosphate = Phosphate + 7,8-dihydropterin-6-ylmethyl-1-(4-aminophenyl)-1-deoxy-D-ribitol
